# AFP (alpha fetoprotein)

Organism: Homo sapiens
Source: PhosphoSitePlus regulatory sites

Modified sites with a known effect (3):
- K194 acetylation: KIIPSCCkAENAVEC | function: ubiquitination | process: carcinogenesis, induced; cell motility, induced; cell growth, induced; apoptosis, inhibited | note: inhibits ubiquitination, promotes the migration and invasion | PMID 31811908
- K211 acetylation: TKAATVTkELRESSL | function: ubiquitination | process: carcinogenesis, induced; cell motility, induced; cell growth, induced; apoptosis, inhibited | note: inhibits ubiquitination, promotes the migration and invasion | PMID 31811908
- K242 acetylation: FQAITVTkLSQKFTK | function: ubiquitination | process: carcinogenesis, induced; cell motility, induced; cell growth, induced; apoptosis, inhibited | note: inhibits ubiquitination, promotes the migration and invasion | PMID 31811908

Protein type: Secreted; Secreted, signal peptide
UniProt: P02771
